iIT341: Intracellular source/sink
Organism: Helicobacter pylori 26695
2 reactions.

Boundary reactions, cytosol, both ways: S-Adenosyl-L-homocysteine; S-Adenosyl-4-methylthio-2-oxobutanoate.